Deposition of Ionizing Energy leads to Increase, Oocyte apoptosis
Key event relationship 2397, AOP-Wiki
Upstream event: Deposition of Ionizing Energy
Downstream event: Increase, Oocyte apoptosis

Part of:
- Deposition of ionizing energy leads to population decline via impaired meiosis (AOP 396)